Nifedipine
Felis catus, Comparative Toxicogenomics Database, MeSH D009543

Effects on cell and tissue processes:
- Nifedipine inhibits the reaction [indanidine results in increased regulation of blood pressure], in Cardiovascular System (PMID 6144555)
